The Prokaryotic Succinate Dehydrogenase (SDH) Family (TC 3.D.10)
============================================================

Transporter Classification Database family. Class 3: Primary Active Transporters; subclass 3.D: Oxidoreduction-driven transporters. Superfamily: Iron-Sulfur Protein (ISP) Superfamily.

The succinate oxidase and succinate:menaquinone reductase activities are lost when the transmembrane electrochemical proton potential (pmf) is abolished by rupture of the bacteria or addition of a protonophore. It had been proposed that the endergonic reduction of menaquinone by succinate is driven by the electrochemical proton potential. Opposite sides of the cytoplasmic membrane were envisaged to be separately involved in the binding of protons upon the reduction of menaquinone and their release upon succinate oxidation, with the two reactions linked by the transfer of two electrons through the enzyme. However, it has also been argued that the observed pmf dependence is not associated specifically with the succinate:menaquinone reductase.

Madej et al. (2006) described the purification, reconstitution into proteoliposomes, and functional characterization of the diheme-containing succinate:menaquinone reductase from B. licheniformis, and, with the help of the design, synthesis, and characterization of quinones with finely tuned oxidation/reduction potentials, provided evidence for the pmf-dependent catalysis of succinate oxidation by quinone as well as for pmf generation upon catalysis of fumarate reduction by quinol (see also Simon et al., 2008).

Membrane protein complexes can support both the generation and utilisation of a transmembrane electrochemical proton potential (Deltap), either by supporting transmembrane electron transfer coupled to protolytic reactions on opposite sides of the membrane or by supporting transmembrane proton transfer. The first mechanism has been demonstrated for the pmf-dependent catalysis of succinate oxidation by quinone in the case of the dihaem-containing succinate:menaquinone reductase (SQR) from the Gram-positive bacterium Bacillus licheniformis. This is physiologically relevant in that it allows the transmembrane potential to drive the endergonic oxidation of succinate by menaquinone by the dihaem-containing SQR of Gram-positive bacteria. A related but different respiratory membrane protein complex is the dihaem- containing quinol:fumarate reductase (QFR) of the ε-proteobacterium Wolinella succinogenes. For this enzyme, evidence has been obtained that both mechanisms are combined, so as to facilitate transmembrane electron transfer by proton transfer via an essential compensatory transmembrane proton transfer pathway ('E-pathway'). Although the reduction of fumarate by menaquinol is exergonic, it is not exergonic enough to support the generation of a pmf. This compensatory 'E-pathway' appears to be required by all dihaem-containing QFR enzymes and results in the overall reaction being electroneutral. However, Madej et al. 2009 showed that the reverse reaction, the oxidation of succinate by quinone, as catalysed by the W. succinogenes QFR, is electrogenic.

The di-heme family of succinate:quinone oxidoreductases support electron transfer across the biological membranes in which they are embedded (Lancaster 2013). In the case of the di-heme-containing succinate:menaquinone reductase (SQR) from Gram-positive bacteria and other menaquinone-containing bacteria, this results in an electrogenic reaction. This is physiologically relevant in that it allows the transmembrane electrochemical proton potential Δp to drive the endergonic oxidation of succinate by menaquinone. In the case of the reverse reaction, menaquinol oxidation by fumarate, catalysed by the di-heme-containing quinol:fumarate reductase (QFR), this electrogenic electron transfer reaction is compensated by proton transfer via an essential transmembrane proton transfer pathway ('E-pathway'). Although the reduction of fumarate by menaquinol is exergonic, it is not sufficiently exergonic to support the generation of a Δp. This compensatory 'E-pathway' appears to be required by all di-heme-containing QFR enzymes and results in the overall reaction being electroneutral (Lancaster 2013). Other members of this diverse family and the crystal structure of the QFR from the anaerobic Wolinella succinogenes at 1.78Å resolution have been reviewed (Lancaster 2013). Interestingly, fumarate is a terminal electron acceptor in the mammalian electron transport chain (Spinelli et al. 2021).

The generalized reaction catalyzed by these bacterial SDHs may be:

succinate (in) + menaquinone (membrane) + 2H+ (out) ⇌ fumarate (in) + menaquinol (membrane) + 2H+ (in)